Caption: A) The endogenous odorant receptor signal transduction pathway in an olfactory sensory neuron. B) The heterologous odorant receptor signal transduction pathway in Hana3A cells. OR, odorant receptor. RTP, receptor-transporting protein. PKA, protein kinase A. CREB, cAMP response element binding protein. CRE, cAMP response element.
Paper: Evaluating cell-surface expression and measuring activation of mammalian odorant receptors in heterologous cells. Hanyi Zhuang, et al. Nat Protoc. ;3(9):1402-1413. PMC2664838, F2
Pathway figure: Evaluating cell-surface expression and measuring activation of mammalian odorant receptors in heterologous cells
